Published model iRS1597: 4-hydroxyphenylacetate degradation
Organism: Arabidopsis thaliana
2 reactions and 3 genes.
The model file names no subsystems; reactions are grouped by the subsystem or pathway that their identifiers have in BiGG, VMH, KEGG or MetaCyc, so a group may be only a fragment of its pathway.

- H2O + 2-Oxohept-3-enedioate <=> 4-Hydroxy-2-oxo-heptanedioate in the cytoplasm. R04131_c, encoded by AT2G22230.
- 4-Hydroxy-2-oxo-heptanedioate => Pyruvate + Succinate semialdehyde in the cytoplasm. 4-hydroxy-2-oxo-heptandioate succinate semialdehyde-lyase, encoded by THA2 [AT3G04520] or HPL1 [AT4G15440].